MNXR140230: RXN-11437.c

Reaction: (Z)-1-(L-cysteinylglycin-S-yl)-N-hydroxy-2-(1H-indol-3-yl)ethan-1-imine + H2O = Ser-Gly + H(+) + (Z)-2-(indol-3-yl)-1-thioacetohydroximate
Mass and charge balanced.
EC numbers: 4.4.1.M2

The same reaction in each source database:
- MetaCyc RXN-11437: (Z)-1-(L-cysteinylglycin-S-yl)-N-hydroxy-2-(1H-indol-3-yl)ethan-1-imine + H2O => H+ + (Z)-2-(1H-indol-3-yl)-1-thioacetohydroximate + L-seryl-glycine
- ModelSEED rxn21826 (RXN-11437.c): H2O + indole-3-acetohydroximoyl-cysteinylglycine = H+ + L-Serylglycine + Indolylmethylthiohydroximate
